Text mining of the figure suggests these Homo sapiens genes: NOTCH1, EGFR, VEGFA, EGF, DLL4, VEGFC

Caption: Molecular mechanism of angiogenesis and multicellular interaction during new vessel development. In response to stimulators such as VEGFs, vascular endothelial cells sprout from the basement membrane and migrate to the site of new vessel formation. The formation of tip and stalk cells is regulated by the VEGF-DLL4/NOTCH signaling pathway. The other stimulating molecules, such as PDGF, EGF, FGF, BMPs, and TGF-β, also cooperate to regulate pericytes and tip cells. ALK1/5, actin receptor-like kinase 1/5; BMP, bone morphogenic protein (yellow dots); DLL4, delta-like protein 4; EGF, epidermal growth factor (black dot); EGFR, epidermal growth factor receptor; FGF, fibroblast growth factor (gray dot); FGFR, fibroblast growth factor receptor; NICD, intracellular domain of the notch protein; PDGF, platelet-derived growth factor (green dot); PDGFR, platelet-derived growth factor receptor; TGF-β, transforming growth factor-β (dark yellow dots); VEGF-A, vascular endothelial cell growth factor A (orange dots); VEGF-C, vascular endothelial cell growth factor C (red dots); VEGFR, vascular endothelial cell growth factor receptor.
Paper: Anti-Angiogenic Property of Free Human Oligosaccharides. Boram Bae, et al. Biomolecules. 2021 Jun;11(6):775. PMC8224327, F2
Pathway figure: Anti-Angiogenic Property of Free Human Oligosaccharides
